Organism: Homo sapiens

Regulation collected from pathway and interaction resources:
PRKD1 (Serine/threonine-protein kinase D1) inhibits [this gene product] [HPRD, PhosphoSite, REACH, RLIMS-P, Reactome, SIGNOR, Sparser, dbPTM, iPTMnet; PMID 17442665, 17591919, 19005213, 23676904, 28652409, 29541394, 29848549, 22226883, 23608234, 25889812]
CSNK1G2 (Casein kinase I isoform gamma-2) inhibits [this gene product] [HINT, HPRD, HuRI, IntAct, PhosphoPoint, PhosphoSite, SIGNOR, SPIKE, iPTMnet; PMID 32707033, 33961781, 16189514, 25416956, 32296183, 19005213]
PPM1L (Protein phosphatase 1L) activates [this gene product] [DEPOD, SIGNOR, Wang; PMID 18165232]
Signalling regulators without a cited paper, each activates [this gene product]: OSBP [Wang]
Phosphorylation at Ser132 by PRKD1 [PhosphoSite, REACH, RLIMS-P, Reactome, SIGNOR, Sparser, dbPTM; PMID 17591919, 19005213, 22226883, 23608234, 25889812]; CSNK1G2 [PhosphoSite, SIGNOR; PMID 19005213]
Phosphorylation at Ser260 by PRKD1 [HPRD, PhosphoSite]; CSNK1G2 [HPRD, PhosphoSite]
Binding partners, no direction known: ARL6IP1 [HuRI, IntAct; PMID 25416956, 29892012, 31515488]; [this gene product] [HINT, HPRD, HuRI; PMID 18184806, 20036255, 24260258, 28652409, 16189514]; ITGB3BP [HPRD, IntAct, SPIKE; PMID 16189514, 25416956]; POM121 [HPRD, SPIKE; PMID 16189514, 16713569]; RTN3 [HPRD, IntAct, SPIKE; PMID 16189514, 29892012, 31515488]; RTN4 [HPRD, IntAct, SPIKE; PMID 16189514, 29892012, 31515488]

Intercellular roles and location: extracellular, intracellular

Target: CERT1
Identifier: Q9Y5P4
Protein name: Ceramide transfer protein